Reaction: Phloretate + NAD+ <=> 4-Coumarate + NADH + H+
KEGG reaction R13725

## Equation
Phloretate + NAD+ <=> 4-Coumarate + NADH + H+
